thrombopoietin
KEGG ortholog K06854
Symbol: THPO

[Pathways]
  Cytokine-cytokine receptor interaction (map04060)
  Hormone signaling (map04081)
  JAK-STAT signaling pathway (map04630)
  Hematopoietic cell lineage (map04640)

[Diseases]
  Congenital amegakaryocytic thrombocytopenia (H00227)
  Thrombocytopenia (THC) (H00978)
  Essential thrombocythemia (H01612)

[Functional classification]
  KEGG Orthology (KO) > Brite Hierarchies > Protein families: signaling and cellular processes > Cytokines and neuropeptides
  Cytokines and neuropeptides > Cytokines > CSF and other factors

[Genes in model organisms]
  Homo sapiens (human): THPO
  Mus musculus (house mouse): Thpo
  Rattus norvegicus (rat): Thpol1
  Danio rerio (zebrafish): thpo

[References]
  Kirito K et al. Thrombopoietin regulates Bcl-xL gene expression through Stat5 and phosphatidylinositol 3-kinase activation pathways. J Biol Chem 277:8329-37 (2002) doi:10.1074/jbc.M109824200
  Chanprasert S et al. Thrombopoietin (TPO) induces c-myc expression through a PI3K- and MAPK-dependent pathway that is not mediated by Akt, PKCzeta or mTOR in TPO-dependent cell lines and primary megakaryocytes. Cell Signal 18:1212-8 (2006) doi:10.1016/j.cellsig.2005.09.010
